Immune response induced by DTMUV infection and its immune evasion
Advancements in Research on Duck Tembusu Virus Infections. Yuting Cheng, et al. Viruses. 2024 May;16(5). PMC11126125, F4

Immune response induced by DTMUV infection and its immune evasion. RIG-I-like receptors (RLRs) such as RIG-I and MDA5 can recognize the DTMUV genomic RNA and trigger signaling cascades through the adaptor protein MAVS, inducing the production of interferons (IFNs). DTMUV RNA activates the STING pathway and induces TBK1-IRF-3-mediated IFN expression. The IFN-mediated Janus-STAT signaling pathway induces abundant expression of various ISGs, including Mx1, OAS1, IFITM3, and OASL, which can inhibit DTMUV replication. To date, DTMUV has evolved multiple mechanisms to evade host immune responses, involving interactions between various viral proteins and host immune signaling pathways, including NS1, NS2A, NS2B, NS3, NS4B, and NS5

Candidate Homo sapiens genes, from OCR of the figure and alias matching: FUSE, TRIM32, TRIM56, MAVS, TBK1, IRF3
